Reaction: H2O + (R)-alpha-Cyano(6-methoxy-2-naphthyl)-methyl-(1R)-trans-3-(2,2-dichlorovinyl)-2,2-dimethylcyclopropane carboxylate <-> (1R)-trans-3-(2,2-Dichlorovinyl)-2,2-dimethylcyclopropane carboxylate + (R)-alpha-Cyano(6-methoxy-2-naphthyl)-methanol (SABIO-RK)

Homo sapiens: carboxylesterase (EC 3.1.1.1), CES2 (O00748). Source: Characterization of pyrethroid hydrolysis by the human liver carboxylesterases hCE-1 and hCE-2 (PMID 16359636).
  - (R)-alpha-Cyano(6-methoxy-2-naphthyl)-methyl-(1R)-trans-3-(2,2-dichlorovinyl)-2,2-dimethylcyclopropane carboxylate + H2O => (1R)-trans-3-(2,2-Dichlorovinyl)-2,2-dimethylcyclopropane carboxylate + (R)-alpha-Cyano(6-methoxy-2-naphthyl)-methanol; tissue liver; rate law Michaelis-Menten; recombinant; pH 8, 37 °C; kcat/Km((R)-alpha-Cyano(6-methoxy-2-naphthyl)-methyl-(1R)-trans-3-(2,2-dichlorovinyl)-2,2-dimethylcyclopropane carboxylate) 2167 ± 500 M^-1 s^-1, kcat 0.005333 ± 0.001167 s^-1, Km((R)-alpha-Cyano(6-methoxy-2-naphthyl)-methyl-(1R)-trans-3-(2,2-dichlorovinyl)-2,2-dimethylcyclopropane carboxylate) 2.5e-06 ± 1e-07 M
Homo sapiens: carboxylesterase (EC 3.1.1.1), CES1 (P23141). Source: Characterization of pyrethroid hydrolysis by the human liver carboxylesterases hCE-1 and hCE-2 (PMID 16359636).
  - H2O + (R)-alpha-Cyano(6-methoxy-2-naphthyl)-methyl-(1R)-trans-3-(2,2-dichlorovinyl)-2,2-dimethylcyclopropane carboxylate => (1R)-trans-3-(2,2-Dichlorovinyl)-2,2-dimethylcyclopropane carboxylate + (R)-alpha-Cyano(6-methoxy-2-naphthyl)-methanol; tissue liver; rate law Michaelis-Menten; recombinant; pH 8, 37 °C; Km((R)-alpha-Cyano(6-methoxy-2-naphthyl)-methyl-(1R)-trans-3-(2,2-dichlorovinyl)-2,2-dimethylcyclopropane carboxylate) 1.7e-06 ± 5e-07 M, kcat/Km((R)-alpha-Cyano(6-methoxy-2-naphthyl)-methyl-(1R)-trans-3-(2,2-dichlorovinyl)-2,2-dimethylcyclopropane carboxylate) 1.233e+04 ± 500 M^-1 s^-1, kcat 0.02167 ± 0.005 s^-1